Cefdinir
Homo sapiens, Comparative Toxicogenomics Database, MeSH D000077525

Interactions in context:
- Cefdinir inhibits the reaction [SLC22A6 protein results in increased uptake of p-Aminohippuric Acid] (PMID 16098483)
- SLC22A6 protein results in increased uptake of Cefdinir (PMID 16098483)
- Cefdinir inhibits the reaction [SLC22A8 protein results in increased uptake of estrone sulfate] (PMID 16098483)
- SLC22A8 protein results in increased uptake of Cefdinir (PMID 16098483)
